Relations of Homo sapiens DAPK1-IT1 in Comparative Toxicogenomics Database, through Pathway Commons

DAPK1-IT1 is affected by cyclosporin A [PMID 27989131]; propofol [PMID 35238236].